A biochemical reaction

Equation:
S-Adenosyl-L-methionine + Macrocin <=> S-Adenosyl-L-homocysteine + Tylosin

Compounds:
  S-Adenosyl-L-methionine (C00019, C15H22N6O5S)
  S-Adenosyl-L-homocysteine (C00021, C14H20N6O5S)
  Macrocin (C00744, C45H75NO17)
  Tylosin (C01457, C46H77NO17)

Substrate-product pairs:
  S-Adenosyl-L-methionine / S-Adenosyl-L-homocysteine (RC00003)
  Macrocin / Tylosin (RC00466)

Pathways:
  Biosynthesis of 12-, 14- and 16-membered macrolides (map00522)
  Metabolic pathways (map01100)
  Biosynthesis of secondary metabolites (map01110)

Modules:
  Tylosin biosynthesis, methylmalonyl-CoA + malonyl-CoA => tylactone => tylosin (M00773)

This reaction is S-adenosyl-L-methionine:macrocin 3'''-O-methyltransferase.
KEGG reaction R02858

Enzymes:
  macrocin O-methyltransferase (EC 2.1.1.101)

Orthologs:
  macrocin O-methyltransferase (tylF, K15996)

Comment:
  macrocin-O-methyltransferase,TylF

Cross-references:
  RHEA: 17272
